A human signalling or metabolic network element (an asterisk marks a variant)

[Definition]
RUNX1* // (CSF1R,MPO,CSF2,IL3)

[Steps]
(1) RUNX1* has lost its interaction with (CSF1R,MPO,CSF2,IL3).

[Variants]
  861v3 (RUNX1*)  AML1 mutation

[Genes]
  RUNX1; runt related transcription factor 1 (GeneID 861)
  CSF1R; colony stimulating factor 1 receptor (GeneID 1436)
  MPO; myeloperoxidase (GeneID 4353)
  CSF2; colony stimulating factor 2 (GeneID 1437)
  IL3; interleukin 3 (GeneID 3562)

This network is Mutation-inactivated RUNX1 to transcription.
KEGG network element N00116, Homo sapiens
Type: Variant

[Network maps]
  Acute myeloid leukemia (nt06275)
  Transcription (cancer) (nt06240)

[Pathways]
  Acute myeloid leukemia (hsa05221)

[Diseases]
  Acute myeloid leukemia (H00003)

[References]
  Roumier C et al. New mechanisms of AML1 gene alteration in hematological malignancies. Leukemia 17:9-16 (2003) doi:10.1038/sj.leu.2402766
